L-proline degradation into L-glutamate in Arabidopsis thaliana (Mouse-ear cress)

Class: Amino-acid degradation

Sub-pathway: L-glutamate from L-proline
Step 1 of 2: Proline dehydrogenase 1, mitochondrial, gene POX1 (At3g30775), UniProt P92983, EC 1.5.5.2
  L-proline + a quinone = (S)-1-pyrroline-5-carboxylate + a quinol + H(+) [RHEA:23784] PMID:8776899
  Cofactors: FAD
  Location: Mitochondrion
Step 1 of 2: Proline dehydrogenase 2, mitochondrial, gene POX2 (At5g38710), UniProt Q6NKX1, EC 1.5.5.2
  L-proline + a quinone => (S)-1-pyrroline-5-carboxylate + a quinol + H(+) [RHEA:23784] PMID:20403182
  Cofactors: FAD
  Location: Mitochondrion
Step 2 of 2: Delta-1-pyrroline-5-carboxylate dehydrogenase 12A1, mitochondrial, gene ALDH12A1 (At5g62530), UniProt Q8VZC3, EC 1.2.1.88
  (S)-1-pyrroline-5-carboxylate + NAD(+) + 2 H2O => L-glutamate + NADH + H(+) [RHEA:16417] PMID:11532180
  Location: Mitochondrion matrix
  Evidence for the pathway: curator inference
